# (3R)-3-amino-3-phenylpropanoyl-CoA:baccatin III C-13 O-((3R)-3-amino-3-phenylpropanoyl)transferase
KEGG reaction R08172

Equation
Baccatin III + beta-Phenylalanoyl-CoA <=> 3'-N-Debenzoyl-2'-deoxytaxol + CoA

Compounds
* CoA (C00010, C21H36N7O16P3S)
* Baccatin III (C11900, C31H38O11)
* 3'-N-Debenzoyl-2'-deoxytaxol (C16523, C40H47NO12)
* beta-Phenylalanoyl-CoA (C16833, C30H45N8O17P3S)

Substrate-product pairs
* CoA / beta-Phenylalanoyl-CoA (RC00004)
* Baccatin III / 3'-N-Debenzoyl-2'-deoxytaxol (RC00055)

Pathways
* Diterpenoid biosynthesis (map00904)
* Metabolic pathways (map01100)
* Biosynthesis of secondary metabolites (map01110)

Enzymes
* taxoid C-13 O-(3-amino-3-phenylpropanoyl)transferase (EC 2.3.1.320)
* (EC 2.3.2.-)

Orthologs
* taxoid C-13 O-(3-amino-3-phenylpropanoyl)transferase (BAPT, K27849)

Comment
* amino phenylpropanoyl-13-O-transferase

Cross-references
* RHEA: 42491
